SynGO synapse annotation of Rogdi
GO-CAM causal activity model. Organism: Rattus norvegicus.
Rationale: Immunocytochemical and immunohistochemical stainings of endogeneous and GFP-labelled ROGDI shows localisation of ROGDI at presynaptic sites via preferential localisation of ROGDI on axons and presynaptic markers including Bassoon, synapsin, synaptotagmin-1.. Experimental description: Primary cultured hippocampal rat neurons were obtained from embryonic day 19 rat brains as described in Dresbach et al.

Annotated activities:
1. activity of Rogdi [PMID 29150638]
   occurs in: presynapse (part of hippocampal formation) [PMID 29150638]
2. activity of Rogdi [PMID 29150638]
   occurs in: presynapse (part of hippocampal mossy fiber to CA3 synapse) [PMID 29150638]

Gene products: Rogdi